MYPOP: pathway-derived functional interactions
Reactome functional interaction network. Organism: Homo sapiens.

- MYPOP is acted on by [expression control] NRF1.